A KEGG ortholog group

Pathways
ATP-dependent chromatin remodeling (map03082)

Functional classification
KEGG Orthology (KO) > Brite Hierarchies > Protein families: genetic information processing > Chromosome and associated proteins
Chromosome and associated proteins > Eukaryotic type > Chromatin remodeling factors > SRCAP complex
Chromosome and associated proteins > Eukaryotic type > Chromatin remodeling factors > SWR1 complex

Name of this ortholog: vacuolar protein sorting-associated protein 72
KEGG ortholog K11664
Symbol: VPS72, TCFL1, YL1

Genes in model organisms
Homo sapiens (human): VPS72
Mus musculus (house mouse): Vps72
Drosophila melanogaster (fruit fly): YL-1
Caenorhabditis elegans (nematode): C17E4.6
Saccharomyces cerevisiae (budding yeast): VPS72
Arabidopsis thaliana (thale cress): SWC2
Rattus norvegicus (rat): Vps72
Danio rerio (zebrafish): vps72a, vps72b
Schizosaccharomyces pombe (fission yeast): swc2
Oryza sativa japonica (Japanese rice): 4344862

References
Cai Y et al. The mammalian YL1 protein is a shared subunit of the TRRAP/TIP60 histone acetyltransferase and SRCAP complexes. J Biol Chem 280:13665-70 (2005) doi:10.1074/jbc.M500001200
Mizuguchi G et al. ATP-driven exchange of histone H2AZ variant catalyzed by SWR1 chromatin remodeling complex. Science 303:343-8 (2004) doi:10.1126/science.1090701
